An enzyme

Name of this enzyme: Transferred to 3.4.21.4
EC 3.4.4.4
Class: Hydrolases > Acting on peptide bonds (peptidases) > Peptidyl peptide hydrolases (deleted sub-subclass)

## Comment
* Transferred entry: trypsin. Now EC 3.4.21.4, trypsin

## History
* EC 3.4.4.4 created 1961, deleted 1972
